KEGG pathway map of the intestinal immune network for IgA production in bath-immunized channel catfish
Route-Dependent Mucosal and Systemic Immune Remodeling Induced by a Regulated-Lysis Edwardsiella piscicida Vaccine in Channel Catfish. Kavi R. Miryala, et al. Vaccines (Basel). 2026 May;14(5). PMC13211737, F4

KEGG pathway map of the intestinal immune network for IgA production in bath-immunized channel catfish. Schematic representation of the Kyoto Encyclopedia of Genes and Genomes (KEGG) pathway for the intestinal immune network involved in immunoglobulin A (IgA) production, representing a KEGG-defined pathway used here as a proxy for mucosal antibody signaling in catfish, likely representing IgM. The pathway highlights differentially expressed genes (DEGs) identified in the bath intestine versus control intestine comparison (Bath_I vs. Bath_CI) at 7 days post-vaccination (dpv). Red-colored genes indicate upregulation, and no downregulation was identified in this figure. Arrows indicate the direction of signaling or cellular movement within the pathway, and gene names positioned along arrows represent mediators of the indicated interaction or process. All other relevant components, including cell types, are labeled

Text mining of the figure suggests these Homo sapiens genes: BCR, CCR9, CD4, ICOS, TH, IGH, CCL28, CCL25
